EC 3.5.3.6: arginine deiminase (BRENDA) (part 5 of 5)
Reaction: L-arginine + H2O = L-citrulline + NH3

Protein in Giardia intestinalis isolate WB, clone 1267: Q27657 [Li 2009]
Substrates and products in Giardia intestinalis isolate WB, clone 1267: L-arginine + H2O -> L-citrulline + NH3 [Li 2009]; L-arginine ethyl ester + H2O -> ? [Li 2009]; does not accept agmatine, L-homoarginine, Nalpha-benzoyl-L-arginine ethyl ester as substrate [Li 2009]; Nalpha-benzoyl-L-arginine + H2O -> ? [Li 2009]; Nomega-amino-L-arginine + H2O -> hydrazine + L-citrulline [Li 2009]

Protein in Malacoplasma penetrans: MYPE6080 (Q8EVF6) [Gallego 2012]
Natural substrates and products in Malacoplasma penetrans: L-arginine + H2O -> L-citrulline + NH3 [Gallego 2012]
Crystal structure in Malacoplasma penetrans: apo-enzyme, sitting drop vapor diffusion method, using 0.9 M trisodium citrate, 0.1M sodium cacodylate pH 6.5 [Gallego 2012]
Cloning in Malacoplasma penetrans: expressed in Escherichia coli BL21(DE3) cells [Gallego 2012]
Purification in Malacoplasma penetrans: Hi-Trap chelating Sepharose column chromatography and Superdex 200 gel filtration [Gallego 2012]
Names used in Malacoplasma penetrans: ADI [Gallego 2012]

Protein in Lactiplantibacillus plantarum: several strains, isolated from wine [Spano 2007]
Natural substrates and products in Lactiplantibacillus plantarum: L-arginine + H2O -> L-citrulline + NH3 (the enzyme is involved in the arginine metabolism, e.g. in strain Lp60, which accumulates L-citrulline, the precursor of the carcinogen ethyl-carbamate, showing high activity, while the activity of ornithine transcarbamylase is low) [Spano 2007]
Substrates and products in Lactiplantibacillus plantarum: L-arginine + H2O -> L-citrulline + NH3 [Spano 2007]
Names used in Lactiplantibacillus plantarum: ADI [Spano 2007]; arginine deiminase [Spano 2007]

Protein in Streptococcus cristatus: studied in [Lin 2008]
Natural substrates and products in Streptococcus cristatus: ArcA inhibits production of a major adhesin, FimA, in Porphyromonas gingivalis [Lin 2008]
Inhibitors (-) in Streptococcus cristatus: aminoguanidine [Lin 2008]; L-lysine [Lin 2008]
Names used in Streptococcus cristatus: ArcA [Lin 2008]

Protein in Burkholderia pseudomallei: studied in [Chantratita 2012]
Function in Burkholderia pseudomallei: malfunction (comparison of wild type with arcA (arginine deiminase) and arcC (carbamate kinase) defective mutants demonstrate that the Burkholderia pseudomallei arginine deiminase system is associated with survival in acid) [Chantratita 2012]
Expression in Burkholderia pseudomallei: up-regulated (over-expressed in isogenic colony morphology types II and III compared with parental type I. RT-PCR results confirm that arcA transcripts are increased in the presence of arginine, in a low oxygen concentration and in acid) [Chantratita 2012]
Names used in Burkholderia pseudomallei: ArcA [Chantratita 2012]; arginine deiminase [Chantratita 2012]

Protein in Streptococcus mitis: studied in [Hiraoka 1987]
Natural substrates and products in Streptococcus mitis: L-Arg + H2O -> citrulline + NH3 (catabolism of Arg by arginine deiminase pathway) [Hiraoka 1987]
Substrates and products in Streptococcus mitis: L-Arg + H2O -> L-citrulline + NH3 [Hiraoka 1987]
Localisation in Streptococcus mitis: cell wall [Hiraoka 1987]

Protein in Pseudomonas plecoglossicida CGMCC 2039: arcA (A7LKB0) (isolated from soil) [Ni 2008]
Natural substrates and products in Pseudomonas plecoglossicida CGMCC 2039: L-arginine + H2O -> L-citrulline + NH3 (first step of the arginine deiminase pathway, overview) [Ni 2008]; the recombinant enzyme shows anti-tumor activity inhibiting growth of human Hep-G2 tumor cell line [Ni 2008]
Substrates and products in Pseudomonas plecoglossicida CGMCC 2039: L-arginine + H2O -> L-citrulline + NH3 [Ni 2008]

Organism in unnamed organism: no activity in Marinovum algicola [Lafay 1995]; no activity in Marinovum algicola ATCC 51442 [Lafay 1995]; no activity in Phaeobacter gallaeciensis BS107 [Ruiz-Ponte 1998]; no activity in Loktanella hongkongensis [Lau 2004]

Protein in Weissella halotolerans: studied in [Pereira 2009]
Substrates and products in Weissella halotolerans: L-arginine + H2O -> L-citrulline + NH3 [Pereira 2009]
Function in Weissella halotolerans: metabolism (the ADI pathway comprises three sequential reactions: in the first step, ADI converts L-arginine to L-citrulline, ammonia and CO2. Then, the product citrulline is cleaved by ornithine transcarbamilase into ornithine and carbamoyl-phosphate in the second step, after which the latter is used by carbamate kinase to convert ADP to ATP followed by the spontaneous decomposition of carbamate into ammonia and CO2. Weissella halotolerans strain W22 combines ADI and ornithine decarboxylation pathways and converts arginine to putrescine) [Pereira 2009]
Names used in Weissella halotolerans: ADI [Pereira 2009]

Protein in Mycoplasma sp.: studied in [Glazer 2010]
Natural substrates and products in Mycoplasma sp.: L-arginine + H2O -> L-citrulline + NH3 [Glazer 2010]
Application in Mycoplasma sp.: medicine (pegylated ADI is a promising drug that capitalizes on a significant enzymatic deficiency in human hepatocellular carcinoma) [Glazer 2010]
Names used in Mycoplasma sp.: ADI [Glazer 2010]

Protein in Aspergillus fumigatus KJ434941: studied in [El-Sayed 2015]
Substrates and products in Aspergillus fumigatus KJ434941: L-alanine + H2O -> ? + NH3 [El-Sayed 2015]; L-arginine + H2O -> L-citrulline + NH3 [El-Sayed 2015]; L-lysine + H2O -> ? + NH3 [El-Sayed 2015]

Protein in Mycoplasma gallisepticum / Mycoplasma hominis 14027 / Mycoplasmopsis arginini 67-166 / Mycoplasmopsis arginini G230 / Mycoplasmopsis fermentans / Mycoplasmopsis gallinarum: studied in [Fenske 1976]
Natural substrates and products in Mycoplasma gallisepticum / Mycoplasma hominis 14027 / Mycoplasmopsis arginini 67-166 / Mycoplasmopsis arginini G230 / Mycoplasmopsis fermentans / Mycoplasmopsis gallinarum: L-Arg + H2O -> citrulline + NH3 (alternate energy pathway) [Fenske 1976]
Substrates and products in Mycoplasma gallisepticum / Mycoplasma hominis 14027 / Mycoplasmopsis arginini 67-166 / Mycoplasmopsis arginini G230 / Mycoplasmopsis fermentans / Mycoplasmopsis gallinarum: L-Arg + H2O -> L-citrulline + NH3 [Fenske 1976]

Protein in Clostridium perfringens / Clostridium perfringens FD-1: FD-1 [Sacks 1984]
Natural substrates and products in Clostridium perfringens / Clostridium perfringens FD-1: L-Arg + H2O -> citrulline + NH3 (caffeine markedly increases the formation of arginine deiminase when dextrin, but not maltotriose, serves as the energy source) [Sacks 1984]
Substrates and products in Clostridium perfringens / Clostridium perfringens FD-1: L-Arg + H2O -> L-citrulline + NH3 [Sacks 1984]

Protein in Lentilactobacillus hilgardii / Lentilactobacillus hilgardii Microenos HP / Levilactobacillus brevis / Levilactobacillus brevis 250 / Levilactobacillus brevis EQUILAIT / Oenococcus oeni 1008 / Oenococcus oeni 122 / Oenococcus oeni 2035 / Oenococcus oeni 2043 / Oenococcus oeni 252 / Oenococcus oeni DSIR-A / Oenococcus oeni DSIR-B / Oenococcus oeni DSIR-C / Oenococcus oeni Er1a / Oenococcus oeni Ey2d / Oenococcus oeni L181 / Oenococcus oeni MCW / Oenococcus oeni Microenos B2 / Oenococcus oeni Microoenos B / Oenococcus oeni ML34 / Oenococcus oeni OENO / Oenococcus oeni PSU-1 / Oenococcus oeni Vinoflora Oenos: studied in [Liu 1995]
Natural substrates and products in Lentilactobacillus hilgardii / Lentilactobacillus hilgardii Microenos HP / Levilactobacillus brevis / Levilactobacillus brevis 250 / Levilactobacillus brevis EQUILAIT / Oenococcus oeni 1008 / Oenococcus oeni 122 / Oenococcus oeni 2035 / Oenococcus oeni 2043 / Oenococcus oeni 252 / Oenococcus oeni DSIR-A / Oenococcus oeni DSIR-B / Oenococcus oeni DSIR-C / Oenococcus oeni Er1a / Oenococcus oeni Ey2d / Oenococcus oeni L181 / Oenococcus oeni MCW / Oenococcus oeni Microenos B2 / Oenococcus oeni Microoenos B / Oenococcus oeni ML34 / Oenococcus oeni OENO / Oenococcus oeni PSU-1 / Oenococcus oeni Vinoflora Oenos: L-Arg + H2O -> citrulline + NH3 (catabolism of Arg by arginine deiminase pathway) [Liu 1995]
Substrates and products in Lentilactobacillus hilgardii / Lentilactobacillus hilgardii Microenos HP / Levilactobacillus brevis / Levilactobacillus brevis 250 / Levilactobacillus brevis EQUILAIT / Oenococcus oeni 1008 / Oenococcus oeni 122 / Oenococcus oeni 2035 / Oenococcus oeni 2043 / Oenococcus oeni 252 / Oenococcus oeni DSIR-A / Oenococcus oeni DSIR-B / Oenococcus oeni DSIR-C / Oenococcus oeni Er1a / Oenococcus oeni Ey2d / Oenococcus oeni L181 / Oenococcus oeni MCW / Oenococcus oeni Microenos B2 / Oenococcus oeni Microoenos B / Oenococcus oeni ML34 / Oenococcus oeni OENO / Oenococcus oeni PSU-1 / Oenococcus oeni Vinoflora Oenos: L-Arg + H2O -> L-citrulline + NH3 [Liu 1995]

Protein in Streptococcus gordonii: studied in [Liu 2008]
Substrates and products in Streptococcus gordonii: L-Arg + H2O -> citrulline + NH3 [Liu 2008]
Activators (+) in Streptococcus gordonii: the arginine deiminase system gene expression is highly regulated by carbohydrate and arginine, is sensitive to pH and is upregulated in stationary phase independent of carbon catabolite repression or pH [Liu 2008]

Protein in Pseudomonas plecoglossicida CGMCC2039: arcA (A7LKB0) [Ni 2009, Jamil 2015]
Natural substrates and products in Pseudomonas plecoglossicida CGMCC2039: L-arginine + H2O -> L-citrulline + NH3 [Jamil 2015]
Substrates and products in Pseudomonas plecoglossicida CGMCC2039: L-Arg + H2O -> citrulline + NH3 [Ni 2009]

Protein in Listeria monocytogenes: studied in [Ryan 2009]
Substrates and products in Listeria monocytogenes: L-Arg + H2O -> citrulline + NH3 [Ryan 2009]
Activators (+) in Listeria monocytogenes: ArgR is an activator of arginine deiminase genes and contributes to transcriptional regulation at this locus, furthermore expression of arginine deiminase genes is modulated by both the alternative stress sigma factor sigmaB and the central virulence regulator PrfA [Ryan 2009]

Protein in Laribacter hongkongensis HLHK9: arcA-1 (C1DD78), arcA-2 (C1DD83) [Xiong 2015]
Natural substrates and products in Laribacter hongkongensis HLHK9: L-arginine + H2O -> L-citrulline + NH3 (arginine catabolism) [Xiong 2015]
Substrates and products in Laribacter hongkongensis HLHK9: L-arginine + H2O -> L-citrulline + NH3 [Xiong 2015]

Protein in Lentilactobacillus buchneri NCDO110: NCDO110 [Manca de Nadra 1984]
Substrates and products in Lentilactobacillus buchneri NCDO110: L-Arg + H2O -> L-citrulline + NH3 [Manca de Nadra 1984]

Protein in Lentilactobacillus buchneri CUC-3: studied in [Liu 1995]
Substrates and products in Lentilactobacillus buchneri CUC-3: L-Arg + H2O -> L-citrulline + NH3 [Liu 1995]

Protein in Lactococcus lactis: subsp. cremonis strain MG1363 [Budin-Verneuil 2006]
Molecular weight in Lactococcus lactis: genetic structure and transcriptional analysis of the arginine deiminase (ADI) cluster [Budin-Verneuil 2006]

Protein in Streptococcus suis: studied in [Gruening 2006]
Natural substrates and products in Streptococcus suis: the arginine deiminase system enables Streptococcus suis to overcome oxygen and nutrient starvation and to tolerate acidic environment. Thus the arginine deiminase system might facilitate Streptococcus suis survival within the different niches of the host and thereby probably contributes to Streptococcus suis pathogenesis [Gruening 2006]

Natural substrates and products in Lactiplantibacillus plantarum Lp60: L-arginine + H2O -> L-citrulline + NH3 (the enzyme is involved in the arginine metabolism, e.g. in strain Lp60, which accumulates L-citrulline, the precursor of the carcinogen ethyl-carbamate, showing high activity, while the activity of ornithine transcarbamylase is low) [Spano 2007]
Substrates and products in Lactiplantibacillus plantarum Lp60: L-arginine + H2O -> L-citrulline + NH3 [Spano 2007]

Protein in Streptococcus cristatus CC5A: studied in [Lin 2008]
Natural substrates and products in Streptococcus cristatus CC5A: ArcA inhibits production of a major adhesin, FimA, in Porphyromonas gingivalis [Lin 2008]

Protein in Lactococcus lactis subsp. lactis ATCC 7962: arcA (Q2HYA0) [Kim 2009]
Natural substrates and products in Lactococcus lactis subsp. lactis ATCC 7962: L-arginine + H2O -> L-citrulline + NH3 [Kim 2009]

Protein in Weissella halotolerans W22: studied in [Pereira 2009]
Substrates and products in Weissella halotolerans W22: L-arginine + H2O -> L-citrulline + NH3 [Pereira 2009]

Protein in Malacoplasma penetrans HF-2: MYPE6080 (Q8EVF6) [Gallego 2012]
Natural substrates and products in Malacoplasma penetrans HF-2: L-arginine + H2O -> L-citrulline + NH3 [Gallego 2012]

Protein in Streptococcus pyogenes M22: studied in [Starikova 2016]
Natural substrates and products in Streptococcus pyogenes M22: L-arginine + H2O -> L-citrulline + NH3 [Starikova 2016]

Protein in Enterococcus faecalis SK23.001: A0A3G2YMH7 [Cai 2018]
Natural substrates and products in Enterococcus faecalis SK23.001: L-arginine + H2O -> L-citrulline + NH3 [Cai 2018]

Protein in Pseudomonas putida ATCC 47054: arcA (Q88P52) [Patil 2019]
Natural substrates and products in Pseudomonas putida ATCC 47054: L-arginine + H2O -> L-citrulline + NH3 [Patil 2019]

Protein in Enterococcus faecium GR7: studied in [Kaur 2016]
Natural substrates and products in Enterococcus faecium GR7: L-arginine + H2O -> L-citrulline + NH3 [Kaur 2016]

Protein in no activity in Lactobacillus brevis / no activity in Lactobacillus brevis ML30 / no activity in Lactobacillus delbrueckii / no activity in Lactobacillus delbrueckii CUC-1: studied in [Liu 1995]

Protein in no activity in Lactobacillus plantarum: strain Viniflora LP and strain 49 [Liu 1995]

Protein in no activity in Oenococcus oeni: strain Microenos B3, strain ML34, strain PSU-1, strain L181 and strain Microenos B [Liu 1995]

Protein in no activity in Pediococcus sp.: strain 44.40, strain C5, strain CUC-4, strain 93 and strain 272 [Liu 1995]

Protein in Oenococcus oeni IOEB 8406: containing the arcR, A, B, C, D1, and D2 cluster [Nehme 2006]

References:
[Fenske 1976] Fenske, J.D.; Kenny, G.E. Role of arginine deiminase in growth of Mycoplasma hominis (1976), J. Bacteriol., 126, 501-510.
[Manca de Nadra 1984] Manca de Nadra, M.C.; Pesce de Ruiz Holgado, A.A.; Oliver, G. Isolation and properties of arginine deiminase in Lactobacillus buchneri NCDO110 (1984), J. Appl. Biochem., 6, 184-187.
[Sacks 1984] Sacks, L.E. Increased formation of arginine deiminase by Clostridium perfringens FD-1 growing in the presence of caffeine (1984), Experientia, 41, 1435-1437.
[Hiraoka 1987] Hiraoka, B.Y.; Harada, M.; Fukasawa, K.; Mogi, M. Intracellular localization of the arginine deiminase pathway in Streptococcus mitis (1987), Curr. Microbiol., 15, 81-84.
[Liu 1995] Liu, S.Q.; Pritchard, G.G.; Hardman, M.J.; Pilone, G.J. Occurrence of arginine deiminase pathway enzymes in arginine catabolism by wine lactic acid bacteria (1995), Appl. Environ. Microbiol., 61, 310-316.
[Budin-Verneuil 2006] Budin-Verneuil, A.; Maguin, E.; Auffray, Y.; Ehrlich, D.S.; Pichereau, V. Genetic structure and transcriptional analysis of the arginine deiminase (ADI) cluster in Lactococcus lactis MG1363 (2006), Can. J. Microbiol., 52, 617-622.
[Gruening 2006] Gruening, P.; Fulde, M.; Valentin-Weigand, P.; Goethe, R. Structure, regulation, and putative function of the arginine deiminase system of Streptococcus suis (2006), J. Bacteriol., 188, 361-369.
[Nehme 2006] Nehme, B.; Ganga, M.A.; Lonvaud-Funel, A. The arginine deiminase locus of Oenococcus oeni includes a putative arginyl-tRNA synthetase ArgS2 at its 3-end (2006), Appl. Microbiol. Biotechnol., 70, 590-597.
[Spano 2007] Spano, G.; Massa, S.; Arena, M.E.; Manca de Nadra, M.C. Arginine metabolism in wine Lactobacillus plantarum: in vitro activities of the enzymes arginine deiminase (ADI) and ornithine transcarbamilase (OTCase). (2007), Ann. Microbiol., 57, 67-70.
[Ni 2008] Ni, Y.; Schwaneberg, U.; Sun, Z. Arginine deiminase, a potential anti-tumor drug (2008), Cancer Lett., 261, 1-11.
[Liu 2008] Liu, Y.; Dong, Y.; Chen, Y.Y.; Burne, R.A. Environmental and growth phase regulation of the Streptococcus gordonii arginine deiminase genes (2008), Appl. Environ. Microbiol., 74, 5023-5030.
[Ni 2009] Ni, Y.; Li, Z.; Sun, Z.; Zheng, P.; Liu, Y.; Zhu, L.; Schwaneberg, U. Expression of arginine deiminase from Pseudomonas plecoglossicida CGMCC2039 in Escherichia coli and its anti-tumor activity (2009), Curr. Microbiol., 58, 593-598.
[Ryan 2009] Ryan, S.; Begley, M.; Gahan, C.G.; Hill, C. Molecular characterization of the arginine deiminase system in Listeria monocytogenes: regulation and role in acid tolerance (2009), Environ. Microbiol., 11, 432-445.
[Lafay 1995] Lafay, B.; Ruimy, R.; de Traubenberg, C.R.; Breittmayer, V.; Gauthier, M.J.; Christen, R. Roseobacter algicola sp. nov., a new marine bacterium isolated from the phycosphere of the toxin-producing dinoflagellate Prorocentrum lima (1995), Int. J. Syst. Bacteriol., 45, 290-296.
[Ruiz-Ponte 1998] Ruiz-Ponte, C.; Cilia, V.; Lambert, C.; Nicolas, J.L. Roseobacter gallaeciensis sp. nov., a new marine bacterium isolated from rearings and collectors of the scallop Pecten maximus (1998), Int. J. Syst. Bacteriol., 48 Pt 2, 537-542.
[Lau 2004] Lau, S.C.; Tsoi, M.M.; Li, X.; Plakhotnikova, I.; Wu, M.; Wong, P.K.; Qian, P.Y. Loktanella hongkongensis sp. nov., a novel member of the alpha-Proteobacteria originating from marine biofilms in Hong Kong waters (2004), Int. J. Syst. Evol. Microbiol., 54, 2281-2284.
[Lin 2008] Lin, X.; Lamont, R.J.; Wu, J.; Xie, H. Role of differential expression of streptococcal arginine deiminase in inhibition of fimA expression in Porphyromonas gingivalis (2008), J. Bacteriol., 190, 4367-4371.
[Li 2009] Li, Z.; Kulakova, L.; Li, L.; Galkin, A.; Zhao, Z.; Nash, T.E.; Mariano, P.S.; Herzberg, O.; Dunaway-Mariano, D. Mechanisms of catalysis and inhibition operative in the arginine deiminase from the human pathogen Giardia lamblia (2009), Bioorg. Chem., 37, 149-161.
[Kim 2009] Kim, J.E.; Kim, S.Y.; Lee, K.W.; Lee, H.J. Arginine deiminase originating from Lactococcus lactis ssp. lactis American Type Culture Collection (ATCC) 7962 induces G1-phase cell-cycle arrest and apoptosis in SNU-1 stomach adenocarcinoma cells (2009), Br. J. Nutr., 102, 1469-1476.
[Pereira 2009] Pereira, C.I.; San Romao, M.V.; Lolkema, J.S.; Crespo, M.T. Weissella halotolerans W22 combines arginine deiminase and ornithine decarboxylation pathways and converts arginine to putrescine (2009), J. Appl. Microbiol., 107, 1894-1902.
[Glazer 2010] Glazer, E.S.; Piccirillo, M.; Albino, V.; Di Giacomo, R.; Palaia, R.; Mastro, A.A.; Beneduce, G.; Castello, G.; De Rosa, V.; Petrillo, A.; Ascierto, P.A.; Curley, S.A.; Izzo, F. Phase II study of pegylated arginine deiminase for nonresectable and metastatic hepatocellular carcinoma (2010), J. Clin. Oncol., 28, 2220-2226.
[Chantratita 2012] Chantratita, N.; Tandhavanant, S.; Wikraiphat, C.; Trunck, L.A.; Rholl, D.A.; Thanwisai, A.; Saiprom, N.; Limmathurotsakul, D.; Korbsrisate, S.; Day, N.P.; Schweizer, H.P.; Peacock, S.J. Proteomic analysis of colony morphology variants of Burkholderia pseudomallei defines a role for the arginine deiminase system in bacterial survival (2012), J. Proteomics, 75, 1031-1042.
[Gallego 2012] Gallego, P.; Planell, R.; Benach, J.; Querol, E.; Perez-Pons, J.A.; Reverter, D. Structural characterization of the enzymes composing the arginine deiminase pathway in Mycoplasma penetrans (2012), PLoS ONE, 7, e47886.
[Jamil 2015] Jamil, S.; Liu, M.H.; Liu, Y.M.; Han, R.Z.; Xu, G.C.; Ni, Y. Hydrophobic mutagenesis and semi-rational engineering of arginine deiminase for markedly enhanced stability and catalytic efficiency (2015), Appl. Biochem. Biotechnol., 176, 1335-1350 .
[Starikova 2016] Starikova, E.A.; Sokolov, A.V.; Vlasenko, A.Y.; Burova, L.A.; Freidlin, I.S.; Vasilyev, V.B. Biochemical and biological activity of arginine deiminase from Streptococcus pyogenes M22 (2016), Biochem. Cell Biol., 94, 129-137 .
[El-Sayed 2015] El-Sayed, A.; Hassan, M.; Nada, H. Purification, immobilization, and biochemical characterization of L-arginine deiminase from thermophilic Aspergillus fumigatus KJ434941 Anticancer activity in vitro (2015), Biotechnol. Prog., 31, 396-405 .
[Xiong 2015] Xiong, L.; Teng, J.L.; Watt, R.M.; Liu, C.; Lau, S.K.; Woo, P.C. Molecular characterization of arginine deiminase pathway in Laribacter hongkongensis and unique regulation of arginine catabolism and anabolism by multiple environmental stresses (2015), Environ. Microbiol., 17, 4469-4483 .
[Cai 2018] Cai, X.; Jiang, H.; Zhang, T.; Jiang, B.; Mu, W.; Miao, M. Thermostability and specific-activity enhancement of an arginine deiminase from Enterococcus faecalis SK23.001 via semirational design for L-citrulline production (2018), J. Agric. Food Chem., 66, 8841-8850 .
[Patil 2019] Patil, M.D.; Rathod, V.P.; Bihade, U.R.; Banerjee, U.C. Purification and characterization of arginine deiminase from Pseudomonas putida Structural insights of the differential affinities of L-arginine analogues (2019), J. Biosci. Bioeng., 127, 129-137 .
[Kaur 2016] Kaur, B.; Kaur, R. Purification of a dimeric arginine deiminase from Enterococcus faecium GR7 and study of its anti-cancerous activity (2016), Protein Expr. Purif., 125, 53-60 .